# C2b-C2b:*-*:C2c+C5a-C2c+C5a; C2c-C2c:*-*:C1a+C1b+C2b-C1a+C1b+C2b
KEGG reaction class RC01894 (atom-type changes at the reaction centre, the different atoms and the matched atoms)

Substrate-product pairs
Geranoyl-CoA / trans-Geranyl-CoA

Reactions
trans-Geranyl-CoA <=> Geranoyl-CoA (R08098)

Pathways
Geraniol degradation (rn00281)
Biosynthesis of secondary metabolites (rn01110)
